Relations of Homo sapiens RGPD8 in PhosphoSitePlus, through Pathway Commons

RGPD8 has its phosphorylation controlled by CDK1 [PMID 18234856, 18452278, 18669648, 19276368, 19690332, 20562096 and 6 more].